GAL80 (SGD:S000004515)
Organism: Saccharomyces cerevisiae S288C
Type: Gene Ontology causal activity model

Annotated activities:
- GAL80 has RNA polymerase II-specific DNA-binding transcription factor binding [direct assay: PMID 9811836]
- GAL80 has RNA polymerase II-specific DNA-binding transcription factor binding; input GAL4 [physical interaction: PMID 9811836]
- GAL80 has kinase inhibitor activity [direct assay: PMID 18957435]
- GAL80 acts in negative regulation of phosphorylation [direct assay: PMID 18957435]
- GAL80 acts in negative regulation of transcription by RNA polymerase II [physical interaction: PMID 9811836]
- GAL80 acts in galactose metabolic process [mutant phenotype: PMID 6092916]
Other statements:
- GAL80 (located in cytoplasm) [direct assay: PMID 10866670]
- GAL80 (located in nucleus) [direct assay: PMID 10866670]